MNXR144720: stearoyl-lipoteichoic acid synthesis (n=24), linked, glucose substituted

Reaction: 24 UDP (MNXM1102128) + Stearoyllipoteichoic acid (n=24), linked, glucose substituted (MNXM9121) = 24 UDP-alpha-D-glucose (MNXM1364019) + Stearoyllipoteichoic acid (n=24), linked, unsubstituted (MNXM5933)
Not balanced or not checked.
Compounds:
- UDP (MNXM1102128; chebi:58223), C9H11N2O12P2, charge -3, SMILES O=C1C=CN([C@@H]2O[C@H](COP(=O)([O-])OP(=O)([O-])[O-])[C@@H](O)[C@H]2O)C(=O)N1
- Stearoyllipoteichoic acid (n=24), linked, glucose substituted (MNXM9121; seedM:cpd15757)
- UDP-alpha-D-glucose (MNXM1364019; chebi:58885), C15H22N2O17P2, charge -2, SMILES O=C1C=CN([C@@H]2O[C@H](COP(=O)([O-])OP(=O)([O-])O[C@H]3O[C@H](CO)[C@@H](O)[C@H](O)[C@H]3O)[C@@H](O)[C@H]2O)C(=O)N1
- Stearoyllipoteichoic acid (n=24), linked, unsubstituted (MNXM5933; seedM:cpd15748)
EC numbers: 2.4.1.52 (poly(glycerol-phosphate) alpha-glucosyltransferase)

The same reaction in each source database:
- ModelSEED rxn10300 (stearoyl-lipoteichoic acid synthesis (n=24), linked, glucose substituted): 24 UDP-glucose + Stearoyllipoteichoic acid (n=24), linked, unsubstituted = 24 UDP + Stearoyllipoteichoic acid (n=24), linked, glucose substituted
